Possible Homo sapiens genes, matched automatically to the figure's text: HPT, CLOCK, CCA1, PIN1

Caption: Graphical model illustrating the complex roles of Cytokinin Response Factors (CRFs) in the trade-off between abiotic stress response and plant developmental processes. Coloured boxes highlight the role of specific CRFs in stress responses (yellow box), CK/IAA hormonal crosstalk (light blue and pink boxes) and senescence (green box). The blue box focuses on the involvement of CRFs in cytokinin homeostasis and signalling. The pink box depicts the regulation of auxin transport exerted by CRFs. Lastly, the green box emphasizes the trade-offs between photosynthesis and senescence regulated by CRFs. This model provides a comprehensive view of the multifaceted roles of CRFs in integrating endogenous and exogenous signals to regulate plant development. YELLOW BOX: Under various stress conditions, specific CRFs are transcriptionally regulated and have a role in regulating the specific stress response (Table 1). OS is a common outcome of various abiotic stress responses. During OS response, ANAC017 is released from the mitochondrial membrane and binds to the promoters of CRF5 and CRF6, activating their transcription. ANAC017 also interacts with PIF4 at the protein level, showing a diurnal expression pattern, and repressing circadian regulators LHY and CCA1. CRF5 is also involved in pathogen resistance. LIGHT BLUE BOX: CKs are perceived by membrane-localized histidine kinase receptors (CHKs) and are transduced through histidine phosphotransferase proteins (HPTs) to activate response regulators (RRs) in the nucleus (Kieber and Schaller, 2014). Type-A RRs act as negative regulators of CKs signalling whereas type-B RRs act as transcription factors and are positive regulators in this pathway. CRF5 represses UGT76C2, responsible for cytokinin N-glucosylation, and CRF6 represses genes responsible for CK signalling (ARR6, ARR9, ARR11), biosynthesis (LOG7), and transport (ABCG14). The CRFs exhibit protein-level interactions with HPT, among themselves in various combinations, and with specific RRs, providing contextual flexibility and response specificity to the CK signalling pathway. CRFs 2, 5, and 6 are transcriptionally activated by CKs in a manner dependent on AHK receptors and specific RRs (ARR1 and ARR12). PINK BOX: AtCRF2 and AtCRF6 positively regulate PIN1 and PIN7, while AtCRF3 acts as a negative regulator. AtCRF2 is also auxin-responsive, downstream of MONOPTEROS/ARF5, and participates in root embryogenesis and shoot formation together with SHOOT MERISTEMLESS (STM). CRF2, 3 and 6 are positive regulators of ovule density, pistil length, and placenta length. CRF9 is a negative regulator of silique and seed development and shoot apical meristem floral transition. CRFs are involved also in other auxin-regulated processes such as hypocotyl elongation and vascular patterning. GREEN BOX: CRF2 is under the epigenetic control of SWI/SNF chromatin remodelling complex. CRF2 is a positive senescence regulator, PDV2 is downstream of CRF2 and promotes chloroplast division. CRF6 positively regulates photosynthetic activity and delays senescence by repressing ARR6, a negative regulator of chlorophyll retention. Conversely, crf1/3/5 knockout lines show reduced expression of the senescence regulator SAG12, increased expression of the photosynthesis regulator CAB1, and an early onset of senescence
Paper: CRF transcription factors in the trade-off between abiotic stress response and plant developmental processes. Davide Gentile, et al. Front Genet. 2024;15(NA). PMC11062136, F1
Pathway figure: Graphical model illustrating the complex roles of Cytokinin Response Factors (CRFs) in the trade-off between abiotic stress response and plant developmental processes
